Nucleotide interconversion in Homo sapiens
Subsystem of Recon 2, a genome-scale metabolic model of Homo sapiens, version 2.04. It holds 177 reactions and 118 genes.

1. adenylate kinase, EC 2.7.4.3
   ATP + AMP <-> 2 ADP  (cytosol)
   Genes: (AK7) or (AK1) or (AK5) or (AK5) or (AK2)

2. adenylate kinase, mitochondrial, EC 2.7.4.3
   ATP + AMP <-> 2 ADP  (mitochondrion)
   Genes: (AK4) or (AK4) or (AK2) or (AK2) or (AK2) or (AK4)
   Evidence: PMID 11485571, 195572, 8843353, 9434148

3. adentylate kinase (GTP), EC 2.7.4.10, 2.7.4.4
   AMP + GTP <-> ADP + GDP  (cytosol)
   Genes: (AK5) or (AK5)
   Evidence: PMID 9434148

4. adentylate kinase (GTP), EC 2.7.4.10, 2.7.4.4
   AMP + GTP <-> ADP + GDP  (mitochondrion)
   Genes: AK3
   Evidence: PMID 11485571

5. adenylate cyclase, EC 4.6.1.1
   ATP -> Diphosphate + 3',5'-cyclic AMP(1-)  (cytosol)
   Genes: (ADCY6) or (ADCY10) or (ADCY3) or (ADCY6) or (ADCY8) or (ADCY2) or (ADCY7) or (ADCY1) or (ADCY4) or (ADCY9) or (ADCY5)
   Evidence: PMID 10481931, 11299302, 11423534, 11840511, 12503609, 12609998, 12623444, 1427768, 14996950, 15547246, 7860067, 7959689, 8076676

6. 3',5'-cyclic-nucleotide phosphodiesterase, EC 3.1.4.17
   H2O + 3',5'-cyclic AMP(1-) -> H+ + AMP  (cytosol)
   Genes: (PDE3A) or (PDE4B) or (PDE8A) or (PDE1B) or (PDE7A) or (PDE4C) or (PDE7A) or (PDE1C) or (PDE4D) or (PDE1A) or (PDE3B) or (PDE8A) or (PDE10A) or (PDE8A) or (PDE3B) or (PDE4A) or (PDE2A) or (PDE1A) or (PDE8A) or (PDE8A) or (PDE7B) or (PDE11A) or (PDE8B)
   Evidence: PMID 10725373, 10872825, 10906126, 10952971, 11050148, 11114167, 12038792, 12135876, 12154085, 12388353, 12681444, 12764607, 14604994, 15147193, 15272012, 15480303, 8884271, 9210593, 9419816

7. adenosine kinase, mitochondrial, EC 2.7.1.20
   ATP + Adenosine -> H+ + ADP + AMP  (mitochondrion)

8. ADPglucose diphosphatase, EC 3.6.1.21
   H2O + ADP alpha-D-glucoside(2-) -> 2 H+ + AMP + D-Glucose 1-phosphate  (cytosol)
   Genes: NUDT5
   Evidence: PMID 10567213, 10722730, 12717453
   Note: Based on Yang  et al, JBC, 2000, 275, 8844-8853

9. ADPmannose diphosphatase, EC 3.6.1.21
   H2O + ADPmannose -> 2 H+ + AMP + D-Mannose 1-phosphate  (cytosol)
   Genes: NUDT5
   Evidence: PMID 10567213, 10722730, 12717453
   Note: Based on Yang  et al, JBC, 2000, 275, 8844-8853 IT

10. ADPribose diphosphatase, EC 3.6.1.13
   H2O + ADPribose -> 2 H+ + AMP + alpha-D-Ribose 5-phosphate  (cytosol)
   Genes: NUDT5
   Evidence: PMID 10567213, 10722730, 12717453

11. ADPribose diphosphatase (mitochondrial), EC 3.6.1.13
   H2O + ADPribose -> 2 H+ + AMP + alpha-D-Ribose 5-phosphate  (mitochondrion)
   Genes: (NUDT9) or (NUDT9) or (NUDT9)
   Evidence: PMID 12427752, 12948489, 15347676

12. Adenosine monophosphate deaminase, EC 3.5.4.6
   H2O + H+ + AMP -> Ammonium + IMP  (cytosol)
   Genes: (AMPD2) or (AMPD1) or (AMPD2) or (AMPD3) or (AMPD2)
   Evidence: PMID 1400401, 2345176

13. adenylosuccinate synthase, EC 6.3.4.4
   L-aspartate(1-) + GTP + IMP -> 2 H+ + phosphate + GDP + N6-(1,2-Dicarboxyethyl)-AMP  (cytosol)
   Genes: (ADSS2) or (ADSS1) or (ADSS1)
   Evidence: PMID 1592113

14. adenylosuccinate lyase, EC 4.3.2.2
   N6-(1,2-Dicarboxyethyl)-AMP -> AMP + Fumarate  (cytosol)
   Genes: (ADSL) or (ADSL)
   Evidence: PMID 1302001, 2004782

15. IMP dehydrogenase, EC 1.1.1.205
   H2O + NAD+ + IMP -> H+ + NADH + Xanthosine 5'-phosphate  (cytosol)
   Genes: (IMPDH1) or (IMPDH2) or (IMPDH1)
   Evidence: PMID 16464785

16. GMP synthase, EC 6.3.5.2
   H2O + ATP + L-glutamine + Xanthosine 5'-phosphate -> 2 H+ + L-glutamate(1-) + AMP + Diphosphate + GMP  (cytosol)
   Genes: GMPS

17. guanylate kinase (GMP:ATP), EC 2.7.4.8
   ATP + GMP <-> ADP + GDP  (cytosol)
   Genes: GUK1

18. GMP reductase, EC 1.7.1.7
   2 H+ + NADPH + GMP -> Ammonium + NADP+ + IMP  (cytosol)
   Genes: (GMPR) or (GMPR2) or (GMPR2) or (GMPR2)
   Evidence: PMID 12009299, 8188226

19. 5'-nucleotidase (GMP), EC 3.1.3.5
   H2O + GMP -> phosphate + Guanosine  (cytosol)
   Genes: (NT5C2) or (NT5C1A) or (NT5C3A) or (NT5E) or (NT5C1B)
   Evidence: PMID 8450671
   Note: Wide specificity for 5'-nucleotides Also see EC 3.1.3.31

20. Guanosine aminohydrolase EC:3.5.4.15
   H2O + H+ + Guanosine <-> Ammonium + xanthosine  (cytosol)
   Evidence: PMID 10348987, 14725335

21. purine-nucleoside phosphorylase (Xanthosine), EC 3.4.2.1
   phosphate + xanthosine <-> Xanthine + alpha-D-Ribose 1-phosphate  (cytosol)
   Genes: PNP
   Evidence: PMID 6087295, 9305963
   Note: Specificity not completely determined. Can also catalyse ribosyltransferase reactions of the type catalysed by EC 2.4.2.5, nucleoside ribosyltransferasextsn

22. purine-nucleoside phosphorylase (Adenosine), EC 3.4.2.1
   phosphate + Adenosine <-> Adenine + alpha-D-Ribose 1-phosphate  (cytosol)
   Genes: PNP
   Evidence: PMID 6087295, 9305963
   Note: Specificity not completely determined. Can also catalyse ribosyltransferase reactions of the type catalysed by EC 2.4.2.5, nucleoside ribosyltransferase

23. Xanthine:NAD+ oxidoreductase Purine metabolism EC:1.17.1.4
   H2O + NAD+ + Hypoxanthine <-> H+ + NADH + Xanthine  (cytosol)
   Genes: XDH
   Evidence: PMID 2713424, 8248161

24. 5'-nucleotidase (XMP), EC 3.1.3.5
   H2O + Xanthosine 5'-phosphate -> phosphate + xanthosine  (cytosol)
   Genes: (NT5C2) or (NT5C) or (NT5C1B) or (NT5C1B) or (NT5C1A) or (NT5C3A) or (NT5E)
   Evidence: PMID 15699053
   Note: Wide specificity for 5'-nucleotides Also see EC 3.1.3.31. Rat

25. Ap4A hydrolase, asymmetrically, EC 3.6.1.17
   H2O + P(1),P(4)-bis(5'-adenosyl) tetraphosphate(4-) -> ATP + 2 H+ + AMP  (cytosol)
   Genes: (NUDT2) or (NUDT2) or (NUDT2)
   Evidence: PMID 7767787, 9479504

26. ATP diphosphohydrolase, EC 3.6.1.5
   2 H2O + ATP -> 2 H+ + AMP + 2 phosphate  (extracellular space)
   Genes: (ENTPD2) or (ENTPD2) or (ENTPD1) or (ENTPD3) or (ENTPD6) or (ENTPD5)
   Evidence: PMID 8955160, 9676430

27. ATP diphosphohydrolase, EC 3.6.1.5
   H2O + ADP -> H+ + AMP + phosphate  (extracellular space)
   Genes: (ENTPD2) or (ENTPD2) or (ENTPD1) or (ENTPD3) or (ENTPD6) or (ENTPD5) or (ENTPD8)
   Evidence: PMID 8955160, 9676430

28. 3',5'-bisphosphate nucleotidase, EC 3.1.3.7
   H2O + adenosine 3',5'-bismonophosphate(4-) -> phosphate + AMP  (cytosol)
   Genes: BPNT1
   Evidence: PMID 10224133

29. ATPcytidine 5-phosphotransferase, EC 2.7.1.213, 2.7.1.48
   ATP + Cytidine -> ADP + H+ + CMP  (cytosol)
   Genes: (UCK2) or (UCK1)

30. cytidine kinase (ATP), mitochondrial, EC 2.7.1.213, 2.7.1.48
   ATP + Cytidine -> H+ + ADP + CMP  (mitochondrion)

31. cytidine deaminase, nuclear, EC 3.5.4.5
   H2O + Cytidine + H+ -> Ammonium + Uridine  (nucleus)
   Genes: AICDA
   Evidence: PMID 15087440

32. cytidylate kinase (CMP), EC 2.7.4.14, 2.7.4.25
   ATP + CMP <-> ADP + CDP  (cytosol)
   Genes: CMPK1

33. cytidylate kinase (CMP,dGTP), EC 2.7.4.14
   CMP + dGTP <-> CDP + dGDP  (cytosol)
   Genes: CMPK1
   Evidence: PMID 10462544, 11912132

34. cytidylate kinase (CMP)(GTP)
   GTP + CMP <-> GDP + CDP  (cytosol)
   Genes: (AK5) or (AK5)
   Evidence: PMID 10215863

35. cytidylate kinase (dCMP), EC 2.7.4.14
   CTP + dCMP <-> CDP + dCDP  (cytosol)
   Genes: CMPK1
   Evidence: PMID 10462544, 11912132

36. cytidylate kinase (CMP,CTP), EC 2.7.4.14
   CMP + CTP <-> 2 CDP  (cytosol)
   Genes: CMPK1
   Evidence: PMID 10462544, 11912132

37. cytidylate kinase (CMP,UTP), EC 2.7.4.14
   CMP + UTP <-> UDP + CDP  (cytosol)
   Genes: CMPK1
   Evidence: PMID 10462544, 11912132

38. cytidylate kinase (CMP,dATP), EC 2.7.4.14
   dATP + CMP <-> dADP + CDP  (cytosol)
   Genes: CMPK1
   Evidence: PMID 10462544, 11912132

39. cytidylate kinase (CMP,dCTP), EC 2.7.4.14
   CMP + dCTP <-> CDP + dCDP  (cytosol)
   Genes: CMPK1
   Evidence: PMID 10462544, 11912132

40. nucleoside-diphosphate kinase (ATP:CDP), EC 2.7.4.6
   ATP + CDP <-> ADP + CTP  (cytosol)
   Genes: (NME3) or (NME7) or (NME2 and NME1) or (NME7) or (NME6) or (NME2 and NME1)

41. UMP kinase (CTP), EC 2.7.4.14
   CTP + UMP <-> UDP + CDP  (cytosol)
   Genes: CMPK1
   Evidence: PMID 10462544, 11912132

42. ribonucleoside-diphosphate reductase (CDP), EC 1.7.14.1
   CDP + Reduced thioredoxin -> H2O + dCDP + Oxidized thioredoxin  (cytosol)
   Genes: (RRM1 and RRM2) or (RRM2B)
   Evidence: PMID 14729598

43. cytidylate kinase (dCMP,dGTP), EC 2.7.4.14
   dGTP + dCMP <-> dGDP + dCDP  (cytosol)
   Genes: CMPK1
   Evidence: PMID 10462544, 11912132

44. cytidylate kinase (dCMP,dCTP), EC 2.7.4.14
   dCMP + dCTP <-> 2 dCDP  (cytosol)
   Genes: CMPK1
   Evidence: PMID 10462544, 11912132

45. cytidylate kinase (dCMP,dATP), EC 2.7.4.14
   dATP + dCMP <-> dADP + dCDP  (cytosol)
   Genes: CMPK1
   Evidence: PMID 10462544, 11912132

46. adenylate kinase (d form), EC 2.7.4.3
   dAMP(2-) + dATP <-> 2 dADP  (cytosol)
   Genes: (AK5) or (AK5)
   Evidence: PMID 10215863
   Note: Inorganic triphosphate can also act as donor  This form was added for Staph based on KEGG evidence (SAB)

47. Nucleoside-diphosphate kinase (ATP:dADP), EC 2.7.4.6
   ATP + dADP <-> ADP + dATP  (cytosol)
   Genes: (NME3) or (NME2 and NME1) or (NME6) or (NME7) or (NME7) or (NME2 and NME1)

48. UMP kinase (dATP), EC 2.7.4.14
   dATP + UMP <-> UDP + dADP  (cytosol)
   Genes: CMPK1
   Evidence: PMID 10462544, 11912132

49. ATP:AMP phosphotransferase Purine metabolism EC:2.7.4.11
   ATP + dAMP(2-) <-> ADP + dADP  (cytosol)
   Genes: AK2 or AK1 or AK7 or AK5 or AK4 or 100507855.1
   Evidence: PMID 11768308

50. 2-Deoxyadenosine 5-diphosphate:oxidized-thioredoxin 2-oxidoreductase Purine metabolism EC:1.17.4.1
   H2O + dATP + Oxidized thioredoxin -> ATP + Reduced thioredoxin  (cytosol)
   Genes: RRM2B and RRM1 and RRM2
   Evidence: PMID 6121703, 8074691

51. ribonucleoside-diphosphate reductase (ADP), EC 1.7.14.1
   ADP + Reduced thioredoxin -> H2O + dADP + Oxidized thioredoxin  (cytosol)
   Genes: (RRM1 and RRM2) or (RRM2B)
   Evidence: PMID 14729598

52. thioredoxin reductase (NADPH), EC 1.8.1.9
   H+ + NADPH + Oxidized thioredoxin -> NADP+ + Reduced thioredoxin  (cytosol)
   Genes: (TXNRD1) or (TXNRD1) or (TXNRD1) or (TXNRD1)
   Evidence: PMID 8577704, 8999974

53. ribonucleoside-diphosphate reductase (GDP), EC 1.7.14.1
   GDP + Reduced thioredoxin -> H2O + dGDP + Oxidized thioredoxin  (cytosol)
   Genes: (RRM1 and RRM2) or (RRM2B)
   Evidence: PMID 14729598

54. deoxyguanylate kinase (dGMP:ATP), EC 2.7.4.12, 2.7.4.13, 2.7.4.8
   ATP + dGMP <-> ADP + dGDP  (cytosol)
   Genes: GUK1

55. Nucleoside-diphosphate kinase (ATP:dGDP), EC 2.7.4.6
   ATP + dGDP <-> ADP + dGTP  (cytosol)
   Genes: (NME3) or (NME2 and NME1) or (NME6) or (NME7) or (NME7) or (NME2 and NME1)

56. UMP kinase (dGTP), EC 2.7.4.14
   dGTP + UMP <-> UDP + dGDP  (cytosol)
   Genes: CMPK1
   Evidence: PMID 10462544, 11912132

57. 2-Deoxyadenosine 5-diphosphate:oxidized-thioredoxin 2-oxidoreductase Purine metabolism EC:1.17.4.1
   H2O + dGTP + Oxidized thioredoxin <-> GTP + Reduced thioredoxin  (cytosol)
   Genes: RRM2B and RRM1 and RRM2
   Evidence: PMID 6121703, 8074691

58. ribonucleoside-diphosphate reductase (UDP), EC 1.7.14.1
   UDP + Reduced thioredoxin -> H2O + dUDP + Oxidized thioredoxin  (cytosol)
   Genes: (RRM1 and RRM2) or (RRM2B)
   Evidence: PMID 14729598

59. nucleoside-diphosphatase (dUDP), EC 3.6.1.6
   H2O + dUDP -> H+ + phosphate + dUMP  (cytosol)
   Genes: DTYMK

60. thymidylate synthase, EC 2.1.1.45
   dUMP + 5,10-Methylenetetrahydrofolate -> 7,8-Dihydrofolate + dTMP  (cytosol)
   Genes: TYMS
   Evidence: PMID 14967037, 2243092

61. dTMP kinase, EC 2.7.4.12, 2.7.4.13, 2.7.4.9
   ATP + dTMP -> ADP + dTDP  (cytosol)
   Genes: DTYMK

62. nucleoside-diphosphate kinase (ATP:dTDP), EC 2.7.4.6
   ATP + dTDP <-> ADP + dTTP  (cytosol)
   Genes: (NME3) or (NME2 and NME1) or (NME6) or (NME7) or (NME7) or (NME2 and NME1)

63. Nucleoside-diphosphate kinase (ATP:dUDP), EC 2.7.4.6
   ATP + dUDP <-> ADP + dUTP  (cytosol)
   Genes: (NME3) or (NME2 and NME1) or (NME6) or (NME7) or (NME7) or (NME2 and NME1)

64. 2-Deoxyadenosine 5-diphosphate:oxidized-thioredoxin 2-oxidoreductase Purine metabolism EC:1.17.4.1
   H2O + dUTP + Oxidized thioredoxin <-> UTP + Reduced thioredoxin  (cytosol)
   Genes: RRM2B and RRM1 and RRM2
   Evidence: PMID 6121703, 8074691

65. 2-Deoxyadenosine 5-diphosphate:oxidized-thioredoxin 2-oxidoreductase Purine metabolism EC:1.17.4.1
   H2O + dCTP + Oxidized thioredoxin <-> CTP + Reduced thioredoxin  (cytosol)
   Genes: RRM2B and RRM1 and RRM2
   Evidence: PMID 6121703, 8074691

66. CTP synthase (NH3), EC 6.3.4.2
   Ammonium + ATP + UTP -> ADP + 2 H+ + phosphate + CTP  (cytosol)
   Genes: (CTPS1) or (CTPS2)

67. cytidylate kinase (dCMP,UTP), EC 2.7.4.14
   UTP + dCMP <-> UDP + dCDP  (cytosol)
   Genes: CMPK1
   Evidence: PMID 10462544, 11912132

68. cytidylate kinase (dCMP), EC 2.7.4.13, 2.7.4.14, 2.7.4.25
   ATP + dCMP <-> ADP + dCDP  (cytosol)
   Genes: CMPK1

69. cytidylate kinase (dCMP)(GTP)
   GTP + dCMP <-> GDP + dCDP  (cytosol)
   Genes: (AK5) or (AK5)
   Evidence: PMID 10215863

70. nucleoside-diphosphatase (dCDP), EC 3.6.1.6
   H2O + dCDP -> H+ + phosphate + dCMP  (cytosol)
   Genes: DCTPP1

71. nucleoside-diphosphate kinase (ATP:dCDP), EC 2.7.4.6
   ATP + dCDP <-> ADP + dCTP  (cytosol)
   Genes: (NME3) or (NME2 and NME1) or (NME6) or (NME7) or (NME7) or (NME2 and NME1)

72. UMP kinase (dCTP), EC 2.7.4.14
   dCTP + UMP <-> UDP + dCDP  (cytosol)
   Genes: CMPK1
   Evidence: PMID 10462544, 11912132

73. nucleoside-diphosphate kinase (ATP:UDP), EC 2.7.4.6
   ATP + UDP <-> ADP + UTP  (cytosol)
   Genes: (NME3) or (NME7) or (NME2 and NME1) or (NME6) or (NME2 and NME1) or (NME7)

74. UMP kinase (UTP), EC 2.7.4.14
   UTP + UMP <-> 2 UDP  (cytosol)
   Genes: CMPK1
   Evidence: PMID 10462544, 11912132

75. dUTP:cytidine 5-phosphotransferase Pyrimidine metabolism EC:2.7.1.48
   Cytidine + dUTP <-> H+ + CMP + dUDP  (cytosol)
   Genes: UCK1 or UCK2
   Evidence: PMID 11306702, 9923963

76. dUTP:uridine 5-phosphotransferase Pyrimidine metabolism EC:2.7.1.48
   Uridine + dUTP <-> H+ + dUDP + UMP  (cytosol)
   Genes: (UCK1) or (UCK2) or (UCKL1)
   Evidence: PMID 11306702, 11494055, 64250, 9923963

77. UMP kinase, EC 2.7.4.14, 2.7.4.22, 2.7.4.4
   ATP + UMP <-> ADP + UDP  (cytosol)
   Genes: CMPK1

78. UMP kinase (GTP), EC 2.7.4.14
   GTP + UMP <-> UDP + GDP  (cytosol)
   Genes: CMPK1
   Evidence: PMID 10462544, 11912132

79. cytidylate kinase (CMP),mitochondrial, EC 2.7.4.14, 2.7.4.25
   ATP + CMP <-> ADP + CDP  (mitochondrion)
   Genes: CMPK2
   Evidence: PMID 17999954
   Note: No evidence in the mitochondrion

80. nucleoside-diphosphate kinase (ATP:CDP), mitochondrial, EC 2.7.4.6
   ATP + CDP <-> ADP + CTP  (mitochondrion)
   Genes: (NME4) or (NME6)
   Evidence: PMID 9099850
   Note: Many nucleoside diphosphates (eight described) can act as acceptors. While many ribo- and deoxyribonucleoside triphosphates can act as donors, only ATP is chosen as a donor to minimize the number of total reactions.

81. cytidylate kinase (CMP),nuclear, EC 2.7.4.14
   ATP + CMP <-> CDP + ADP  (nucleus)
   Genes: CMPK1
   Evidence: PMID 10462544, 11912132

82. cytidylate kinase (CMP,dGTP),nuclear, EC 2.7.4.14
   CMP + dGTP <-> CDP + dGDP  (nucleus)
   Genes: CMPK1
   Evidence: PMID 10462544, 11912132

83. cytidylate kinase (dCMP,CTP),nuclear, EC 2.7.4.14
   CTP + dCMP <-> CDP + dCDP  (nucleus)
   Genes: CMPK1
   Evidence: PMID 10462544, 11912132

84. cytidylate kinase (CMP),nuclear, EC 2.7.4.14
   CMP + GTP <-> CDP + GDP  (nucleus)
   Genes: CMPK1
   Evidence: PMID 10462544

85. cytidylate kinase (CMP,CTP),nuclear, EC 2.7.4.14
   CTP + CMP <-> 2 CDP  (nucleus)
   Genes: CMPK1
   Evidence: PMID 10462544, 11912132

86. cytidylate kinase (CMP,UTP),nuclear, EC 2.7.4.14
   CMP + UTP <-> CDP + UDP  (nucleus)
   Genes: CMPK1
   Evidence: PMID 10462544, 11912132

87. cytidylate kinase (CMP,dATP),nuclear, EC 2.7.4.14
   CMP + dATP <-> CDP + dADP  (nucleus)
   Genes: CMPK1
   Evidence: PMID 10462544, 11912132

88. cytidylate kinase (CMP,dCTP),nuclear, EC 2.7.4.14
   CMP + dCTP <-> CDP + dCDP  (nucleus)
   Genes: CMPK1
   Evidence: PMID 10462544, 11912132

89. nucleoside-diphosphate kinase (ATP:CDP),nuclear, EC 2.7.4.6
   ATP + CDP <-> CTP + ADP  (nucleus)
   Genes: (NME2 and NME1) or (NME1 and NME2)
   Evidence: PMID 7050910
   Note: Many nucleoside diphosphates (eight described) can act as acceptors. While many ribo- and deoxyribonucleoside triphosphates can act as donors, only ATP is chosen as a donor to minimize the number of total reactions.. Presence in the nucleus

90. UMP kinase (CTP),nuclear, EC 2.7.4.14
   CTP + UMP <-> CDP + UDP  (nucleus)
   Genes: CMPK1
   Evidence: PMID 10462544, 11912132

91. cytidylate kinase (dCMP,dGTP),nuclear, EC 2.7.4.14
   dGTP + dCMP <-> dGDP + dCDP  (nucleus)
   Genes: CMPK1
   Evidence: PMID 10462544, 11912132

92. cytidylate kinase (dCMP,dCTP),nuclear, EC 2.7.4.14
   dCMP + dCTP <-> 2 dCDP  (nucleus)
   Genes: CMPK1
   Evidence: PMID 10462544, 11912132

93. cytidylate kinase (dCMP,dATP),nuclear, EC 2.7.4.14
   dCMP + dATP <-> dCDP + dADP  (nucleus)
   Genes: CMPK1
   Evidence: PMID 10462544, 11912132

94. nucleoside-diphosphate kinase (ATP:dADP), nuclear, EC 2.7.4.6
   ATP + dADP <-> dATP + ADP  (nucleus)
   Genes: (NME2 and NME1) or (NME1 and NME2)
   Evidence: PMID 7050910
   Note: Many nucleoside diphosphates (eight described) can act as acceptors. While many ribo- and deoxyribonucleoside triphosphates can act as donors, only ATP is chosen as a donor to minimize the number of total reactions.. Presence in the nucleus

95. UMP kinase (dATP),nuclear, EC 2.7.4.14
   dATP + UMP <-> dADP + UDP  (nucleus)
   Genes: CMPK1
   Evidence: PMID 10462544, 11912132

96. cytidylate kinase (dCMP,CTP),nuclear, EC 2.7.4.14
   dCMP + UTP <-> dCDP + UDP  (nucleus)
   Genes: CMPK1
   Evidence: PMID 10462544, 11912132

97. cytidylate kinase (dCMP),nuclear, EC 2.7.4.14
   ATP + dCMP <-> dCDP + ADP  (nucleus)
   Genes: CMPK1
   Evidence: PMID 10462544, 11912132

98. cytidylate kinase (dCMP,GTP),nuclear, EC 2.7.4.14
   dCMP + GTP <-> dCDP + GDP  (nucleus)
   Genes: CMPK1
   Evidence: PMID 10462544, 11912132

99. nucleoside-diphosphate kinase (ATP:dCDP), nuclear, EC 2.7.4.6
   ATP + dCDP <-> dCTP + ADP  (nucleus)
   Genes: (NME2 and NME1) or (NME1 and NME2)
   Evidence: PMID 7050910
   Note: Many nucleoside diphosphates (eight described) can act as acceptors. While many ribo- and deoxyribonucleoside triphosphates can act as donors, only ATP is chosen as a donor to minimize the number of total reactions.. Presence in the nucleus

100. UMP kinase (dCTP),nuclear, EC 2.7.4.14
   dCTP + UMP <-> dCDP + UDP  (nucleus)
   Genes: CMPK1
   Evidence: PMID 10462544, 11912132

101. nucleoside-diphosphate kinase (ATP:dGDP), nuclear, EC 2.7.4.6
   ATP + dGDP <-> dGTP + ADP  (nucleus)
   Genes: (NME2 and NME1) or (NME1 and NME2)
   Evidence: PMID 7050910
   Note: Many nucleoside diphosphates (eight described) can act as acceptors. While many ribo- and deoxyribonucleoside triphosphates can act as donors, only ATP is chosen as a donor to minimize the number of total reactions.. Presence in the nucleus

102. UMP kinase (dGTP),nuclear, EC 2.7.4.14
   dGTP + UMP <-> dGDP + UDP  (nucleus)
   Genes: CMPK1
   Evidence: PMID 10462544, 11912132

103. Deoxyadenosine deaminase, extracellular, EC 3.5.4.4
   H+ + H2O + 2-deoxyadenosine -> Ammonium + Deoxyinosine  (extracellular space)
   Genes: ADA
   Evidence: PMID 12381379, 15016824
   Note: adenosine deaminase has been found on cell surface in human (Gonzales-Gronow et al, JBC, 2004,279,20993-20998). IT

104. Deoxycytidine kinase, mitochondrial (ATP), EC 2.7.1.74
   ATP + Deoxycytidine <-> H+ + ADP + dCMP  (mitochondrion)
   Evidence: PMID 265735
   Note: IT (2.7.1.74)

105. Deoxycytidine kinase, nuclear (ATP), EC 2.7.1.74
   ATP + Deoxycytidine <-> H+ + dCMP + ADP  (nucleus)
   Genes: DCK
   Evidence: PMID 10387103, 12535661, 9342341
   Note: IT (2.7.1.74)

106. Deoxycytidine kinase, nuclear (UTP), EC 2.7.1.74
   UTP + Deoxycytidine <-> H+ + dCMP + UDP  (nucleus)
   Genes: DCK
   Evidence: PMID 10387103, 12535661, 9342341
   Note: IT (2.7.1.74)

107. deoxycytidine deaminase, nuclear, EC 3.5.4.14
   H2O + H+ + Deoxycytidine -> Ammonium + Deoxyuridine  (nucleus)
   Genes: AICDA
   Evidence: PMID 15087440

108. deoxyguanosine kinase, EC 2.7.1.113
   ATP + Deoxyguanosine -> H+ + ADP + dGMP  (mitochondrion)
   Genes: (DGUOK) or (DGUOK) or (DGUOK) or (DGUOK) or (DGUOK)
   Evidence: PMID 12535661, 8692979

109. deoxyguanylate kinase (dGMP:dATP) (mitochondrial), EC 2.7.4.8
   dATP + dGMP <-> dADP + dGDP  (mitochondrion)
   Note: Added EC- JLR IT

110. nucleoside-diphosphate kinase (ATP:dADP), mitochondrial, EC 2.7.4.6
   ATP + dADP -> ADP + dATP  (mitochondrion)
   Genes: (NME4) or (NME6)
   Evidence: PMID 9099850
   Note: Many nucleoside diphosphates (eight described) can act as acceptors. While many ribo- and deoxyribonucleoside triphosphates can act as donors, only ATP is chosen as a donor to minimize the number of total reactions.

111. nucleoside-diphosphate kinase (ATP:dGDP), mitochondrial, EC 2.7.4.6
   ATP + dGDP -> ADP + dGTP  (mitochondrion)
   Genes: (NME4) or (NME6)
   Evidence: PMID 9099850
   Note: Many nucleoside diphosphates (eight described) can act as acceptors. While many ribo- and deoxyribonucleoside triphosphates can act as donors, only ATP is chosen as a donor to minimize the number of total reactions.

112. deoxyuridine kinase (ATP:Deoxyuridine), EC 2.7.1.21
   ATP + Deoxyuridine -> ADP + H+ + dUMP  (cytosol)
   Genes: (TK1) or (TK2)
   Evidence: PMID 12535661, 9342341

113. deoxyuridine phosphorylase, EC 2.4.2.1, 2.4.2.2, 2.4.2.3
   phosphate + Deoxyuridine <-> 2-Deoxy-D-ribose 1-phosphate + uracil  (cytosol)
   Genes: (PNP) or (UPP2)
   Evidence: PMID 11278417, 12849978, 6087295, 9305963

114. guanosine kinase (mitochondrial), EC 2.7.1.73
   ATP + Guanosine -> H+ + ADP + GMP  (mitochondrion)

115. guanylate kinase (GMP:ATP), mitochondrial, EC 2.7.4.8
   ATP + GMP <-> ADP + GDP  (mitochondrion)
   Genes: GUK1
   Evidence: PMID 17727616
   Note: it. No evidence in the mitochondrion

116. guanylate cyclase, EC 4.6.1.2
   GTP -> 3',5'-cyclic GMP(1-) + Diphosphate  (cytosol)
   Genes: (GUCY1A2 and GUCY1B1) or (NPR2) or (GUCY1A1 and GUCY1B2) or (GUCY2F) or (NPR2) or (GUCY2C) or (NPR1) or (GUCY1A2 and GUCY1B2) or (GUCY2D) or (GUCY1A1 and GUCY1B1)
   Evidence: PMID 10449911, 10777682, 11565546, 11851379, 1352257, 14748740, 15371450, 7601467, 7761400, 7777544, 7954658, 8838319, 9097965, 9742212

117. 3',5'-cyclic-nucleotide phosphodiesterase, EC 3.1.4.17
   H2O + 3',5'-cyclic GMP(1-) -> H+ + GMP  (cytosol)
   Genes: (PDE3A) or (PDE6C) or (PDE9A) or (PDE11A) or (PDE9A) or (PDE1A) or (PDE9A) or (PDE9A) or (PDE5A) or (PDE10A) or (PDE9A) or (PDE6A and PDE6B and PDE6H) or (PDE3B) or (PDE9A) or (PDE9A) or (PDE1C) or (PDE1A) or (PDE2A) or (PDE9A) or (PDE1B) or (PDE9A) or (PDE9A) or (PDE9A) or (PDE5A) or (PDE9A) or (PDE9A) or (PDE9A) or (PDE9A) or (PDE3B) or (PDE5A) or (PDE9A) or (PDE6A and PDE6C and PDE6B and PDE6D and PDE6G) or (PDE9A)
   Evidence: PMID 10952971, 12038792, 12135876, 12154085, 12565835, 14527714, 14604994, 15147193, 15272012, 15480303, 8786098, 8884271, 9210593, 9419816, 9624146, 9716380

118. insosine kinase, mitochondrial, EC 2.7.1.73
   ATP + Inosine -> H+ + ADP + IMP  (mitochondrion)

119. nucleoside-diphosphatase (IDP), extracellular, EC 3.6.1.6
   H2O + IDP(3-) -> H+ + phosphate + IMP  (extracellular space)
   Genes: (CANT1) or (ENTPD1) or (ENTPD8) or (ENTPD3)
   Evidence: PMID 12234496, 12600208

120. nucleoside-diphosphatase (GDP), extracellular, EC 3.6.1.6
   H2O + GDP -> H+ + phosphate + GMP  (extracellular space)
   Genes: (CANT1) or (ENTPD1) or (ENTPD8) or (ENTPD3)
   Evidence: PMID 12234496, 12600208
   Note: EC is 3.6.1.42? NCD

121. 5'-nucleotidase (GMP), extracellular, EC 3.1.3.5
   H2O + GMP -> phosphate + Guanosine  (extracellular space)
   Genes: (NT5E) or (NT5C)
   Evidence: PMID 16325434
   Note: Wide specificity for 5'-nucleotides Also see EC 3.1.3.31

122. nucleoside-diphosphatase (UDP), endoplasmic reticulum, EC 3.6.1.6
   H2O + UDP -> H+ + phosphate + UMP  (endoplasmic reticulum)
   Genes: (CANT1) or (ENTPD5) or (ENTPD4)
   Evidence: PMID 10369669

123. nucleoside-diphosphatase (UDP), extracellular, EC 3.6.1.6
   H2O + UDP -> H+ + phosphate + UMP  (extracellular space)
   Genes: (CANT1) or (ENTPD1) or (ENTPD8) or (ENTPD3)
   Evidence: PMID 12600208

124. 5'-nucleotidase (UMP), extracellular, EC 3.1.3.5
   H2O + UMP -> phosphate + Uridine  (extracellular space)
   Genes: NT5E
   Evidence: PMID 2840110
   Note: Wide specificity for 5'-nucleotides Also see EC 3.1.3.31

125. nucleoside-diphosphatase (UDP), Golgi apparatus, EC 3.6.1.6
   UDP + H2O -> H+ + phosphate + UMP  (Golgi apparatus)
   Genes: ENTPD4
   Evidence: PMID 10393803, 10858452, 9556635

126. nucleoside-diphosphatase (UTP), extracellular, EC 3.6.1.6
   H2O + UTP -> H+ + phosphate + UDP  (extracellular space)
   Genes: (CANT1) or (ENTPD1) or (ENTPD8) or (ENTPD3)
   Evidence: PMID 12234496, 12600208

127. nucleoside-diphosphate kinase (ATP:GDP), EC 2.7.4.6
   ATP + GDP <-> ADP + GTP  (cytosol)
   Genes: (NME3) or (NME6) or (NME2 and NME1) or (NME7) or (NME2 and NME1) or (NME7)

128. nucleoside-diphosphate kinase (ATP:dIDP), EC 2.7.4.6
   ATP + dIDP <-> ADP + dITP(4-)  (cytosol)
   Genes: (NME3) or (NME2 and NME1) or (NME6) or (NME7) or (NME7) or (NME2 and NME1)
   Evidence: PMID 7050910
   Note: Many nucleoside diphosphates (eight described) can act as acceptors. While many ribo- and deoxyribonucleoside triphosphates can act as donors, only ATP is chosen as a donor to minimize the number of total reactions.

129. Nucleoside triphosphate pyrophosphorylase (ditp), EC 3.6.1.19
   H2O + dITP(4-) -> H+ + Diphosphate + 2'-deoxyinosine 5'-phosphate(2-)  (cytosol)
   Genes: (ITPA) or (ITPA)
   Evidence: PMID 11278832

130. 5'-nucleotidase (dIMP), EC 3.1.3.5
   H2O + 2'-deoxyinosine 5'-phosphate(2-) -> phosphate + Deoxyinosine  (cytosol)
   Genes: (NT5C) or (PHEX)
   Evidence: PMID 10899995
   Note: Wide specificity for 5'-nucleotides Also see EC 3.1.3.31

131. nucleoside-diphosphate kinase (ATP:dIDP), mitochondrial, EC 2.7.4.6
   ATP + dIDP <-> ADP + dITP(4-)  (mitochondrion)
   Genes: NME4
   Evidence: PMID 9099850
   Note: Many nucleoside diphosphates (eight described) can act as acceptors. While many ribo- and deoxyribonucleoside triphosphates can act as donors, only ATP is chosen as a donor to minimize the number of total reactions.

132. nucleoside-diphosphate kinase (ATP:dIDP), nuclear, EC 2.7.4.6
   ATP + dIDP <-> ADP + dITP(4-)  (nucleus)
   Genes: (NME2 and NME1) or (NME1 and NME2)
   Evidence: PMID 7050910
   Note: Many nucleoside diphosphates (eight described) can act as acceptors. While many ribo- and deoxyribonucleoside triphosphates can act as donors, only ATP is chosen as a donor to minimize the number of total reactions. . Presence in the nucleus

133. nucleoside-diphosphate kinase (ATP:GDP), mitochondrial, EC 2.7.4.6
   ATP + GDP <-> ADP + GTP  (mitochondrion)
   Genes: (NME4) or (NME6)
   Evidence: PMID 9099850
   Note: Many nucleoside diphosphates (eight described) can act as acceptors. While many ribo- and deoxyribonucleoside triphosphates can act as donors, only ATP is chosen as a donor to minimize the number of total reactions.

134. nucleoside-diphosphate kinase (ATP:GDP), nuclear, EC 2.7.4.6
   ATP + GDP <-> ADP + GTP  (nucleus)
   Genes: (NME2 and NME1) or (NME1 and NME2)
   Evidence: PMID 15242782
   Note: Many nucleoside diphosphates (eight described) can act as acceptors. While many ribo- and deoxyribonucleoside triphosphates can act as donors, only ATP is chosen as a donor to minimize the number of total reactions.

135. nucleoside-diphosphate kinase (ATP:UDP), mitochondrial, EC 2.7.4.6
   ATP + UDP <-> ADP + UTP  (mitochondrion)
   Genes: NME4
   Evidence: PMID 9099850
   Note: Many nucleoside diphosphates (eight described) can act as acceptors. While many ribo- and deoxyribonucleoside triphosphates can act as donors, only ATP is chosen as a donor to minimize the number of total reactions.

136. nucleoside-diphosphate kinase (ATP:UDP), nuclear, EC 2.7.4.6
   ATP + UDP <-> UTP + ADP  (nucleus)
   Genes: (NME2 and NME1) or (NME1 and NME2)
   Note: Many nucleoside diphosphates (eight described) can act as acceptors. While many ribo- and deoxyribonucleoside triphosphates can act as donors, only ATP is chosen as a donor to minimize the number of total reactions.

137. UMP kinase (UTP),nuclear, EC 2.7.4.14
   UTP + UMP <-> 2 UDP  (nucleus)
   Genes: CMPK1
   Evidence: PMID 10462544, 11912132

138. nucleoside-diphosphate kinase (ATP:dTDP), mitochondrial, EC 2.7.4.6
   ATP + dTDP -> ADP + dTTP  (mitochondrion)
   Genes: NME4
   Evidence: PMID 9099850
   Note: Many nucleoside diphosphates (eight described) can act as acceptors. While many ribo- and deoxyribonucleoside triphosphates can act as donors, only ATP is chosen as a donor to minimize the number of total reactions.

139. nucleoside-diphosphate kinase (ATP:dTDP), nuclear, EC 2.7.4.6
   ATP + dTDP <-> ADP + dTTP  (nucleus)
   Genes: (NME2 and NME1) or (NME1 and NME2)
   Evidence: PMID 7050910
   Note: Many nucleoside diphosphates (eight described) can act as acceptors. While many ribo- and deoxyribonucleoside triphosphates can act as donors, only ATP is chosen as a donor to minimize the number of total reactions.. Presence in the nucleus

140. nucleoside-diphosphate kinase (ATP:dUDP), nuclear, EC 2.7.4.6
   ATP + dUDP <-> ADP + dUTP  (nucleus)
   Genes: (NME2 and NME1) or (NME1 and NME2)
   Evidence: PMID 7050910
   Note: Many nucleoside diphosphates (eight described) can act as acceptors. While many ribo- and deoxyribonucleoside triphosphates can act as donors, only ATP is chosen as a donor to minimize the number of total reactions.. Presence in the nucleus

141. dUTP diphosphatase, nuclear, EC 3.6.1.23
   H2O + dUTP -> Diphosphate + H+ + dUMP  (nucleus)
   Genes: DUT
   Evidence: PMID 12799180, 8631816, 9070952

142. nucleoside-diphosphate kinase (ATP:dCDP), mitochondrial, EC 2.7.4.6
   ATP + dCDP -> ADP + dCTP  (mitochondrion)
   Genes: NME4
   Evidence: PMID 9099850
   Note: Many nucleoside diphosphates (eight described) can act as acceptors. While many ribo- and deoxyribonucleoside triphosphates can act as donors, only ATP is chosen as a donor to minimize the number of total reactions.

143. nucleoside-diphosphate kinase (ATP:IDP), EC 2.7.4.6
   ATP + IDP(3-) <-> ADP + ITP(3-)  (cytosol)
   Genes: (NME3) or (NME2 and NME1) or (NME6) or (NME7) or (NME7) or (NME2 and NME1)

144. Nucleoside triphosphate pyrophosphorylase (itp), EC 3.6.1.19
   H2O + ITP(3-) -> H+ + Diphosphate + IMP  (cytosol)
   Genes: (ITPA) or (ITPA)
   Evidence: PMID 11278832

145. nucleoside-diphosphate kinase (ATP:IDP), mitochondrial, EC 2.7.4.6
   ATP + IDP(3-) <-> ADP + ITP(3-)  (mitochondrion)
   Genes: NME4
   Evidence: PMID 9099850

146. nucleoside-diphosphate kinase (ATP:IDP), nuclear, EC 2.7.4.6
   ATP + IDP(3-) <-> ADP + ITP(3-)  (nucleus)
   Genes: (NME2 and NME1) or (NME1 and NME2)

147. 5'-nucleotidase (UMP), mitochondrial, EC 3.1.3.5
   H2O + UMP -> phosphate + Uridine  (mitochondrion)
   Genes: NT5M
   Evidence: PMID 10899995
   Note: Wide specificity for 5'-nucleotides Also see EC 3.1.3.31

148. 5'-nucleotidase (CMP), extracellular, EC 3.1.3.5
   H2O + CMP -> phosphate + Cytidine  (extracellular space)
   Genes: (NT5E) or (NT5C)
   Evidence: PMID 8450671
   Note: Wide specificity for 5'-nucleotides Also see EC 3.1.3.31

149. 5'-nucleotidase (AMP), EC 3.1.3.5
   H2O + AMP -> phosphate + Adenosine  (cytosol)
   Genes: (NT5C2) or (NT5C1B) or (NT5C1B) or (NT5C) or (NT5C1A) or (NT5C3A)
   Evidence: PMID 11133996
   Note: Wide specificity for 5'-nucleotides Also see EC 3.1.3.31

150. adenosine kinase, EC 2.7.1.20, 2.7.1.74
   ATP + Adenosine -> ADP + H+ + AMP  (cytosol)
   Genes: (ADK) or (ADK)

151. 5'-nucleotidase (AMP), extracellular, EC 3.1.3.5
   H2O + AMP -> Adenosine + phosphate  (extracellular space)
   Genes: (NT5E) or (NT5C)
   Evidence: PMID 14578500
   Note: Wide specificity for 5'-nucleotides Also see EC 3.1.3.31

152. nucleoside-triphosphatase (GTP), EC 3.6.1.15
   H2O + GTP -> H+ + phosphate + GDP  (extracellular space)
   Genes: (CANT1) or (ENTPD1) or (ENTPD8) or (ENTPD3)
   Evidence: PMID 12234496, 12600208

153. Nucleoside triphosphate pyrophosphorylase (xtp), EC 3.6.1.19
   H2O + XTP -> H+ + Diphosphate + Xanthosine 5'-phosphate  (cytosol)
   Genes: (ITPA) or (ITPA)
   Evidence: PMID 11278832

154. 3',5'-cyclic-nucleotide phosphodiesterase,Golgi, EC 3.1.4.17
   H2O + 3',5'-cyclic AMP(1-) -> H+ + AMP  (Golgi apparatus)
   Genes: PDE10A

155. 3',5'-cyclic-nucleotide phosphodiesterase, Golgi, EC 3.1.4.17
   H2O + 3',5'-cyclic GMP(1-) -> H+ + GMP  (Golgi apparatus)
   Genes: PDE10A
   Evidence: PMID 14604994

156. 3',5'-cyclic-nucleotide phosphodiesterase, Nucleus, EC 3.1.4.17
   3',5'-cyclic GMP(1-) + H2O -> H+ + GMP  (nucleus)
   Genes: PDE9A
   Evidence: PMID 12565835, 14527714, 9624146

157. sulfate adenylyltransferase, EC 2.7.7.4
   ATP + H+ + sulfate -> Diphosphate + 5'-adenylyl sulfate(2-)  (cytosol)
   Genes: (PAPSS2) or (PAPSS1)
   Evidence: PMID 11931637, 12716056

158. adenylyl-sulfate kinase, EC 2.7.1.25
   ATP + 5'-adenylyl sulfate(2-) -> ADP + H+ + (2R,3S,4R,5R)-5-(6-amino-9H-purin-9-yl)-4-hydroxy-2-({[(sulfonatooxy)phosphinato]oxy}methyl)oxolan-3-yl phosphate  (cytosol)
   Genes: (PAPSS2) or (PAPSS1)
   Evidence: PMID 11931637, 12716056

159. 3',5'-bisphosphate nucleotidase (paps), EC 3.1.3.7
   H2O + (2R,3S,4R,5R)-5-(6-amino-9H-purin-9-yl)-4-hydroxy-2-({[(sulfonatooxy)phosphinato]oxy}methyl)oxolan-3-yl phosphate -> phosphate + 5'-adenylyl sulfate(2-)  (cytosol)
   Genes: BPNT1
   Evidence: PMID 10224133

160. thymidine kinase (ATP:thymidine), EC 2.7.1.145, 2.7.1.21
   ATP + Thymidine -> ADP + H+ + dTMP  (cytosol)
   Genes: (TK2) or (TK1)

161. thioredoxin reductase (NADPH), EC 1.8.1.9
   H+ + NADPH + Oxidized thioredoxin -> NADP+ + Reduced thioredoxin  (mitochondrion)
   Genes: (TXNRD3) or (TXNRD2) or (TXNRD2) or (TXNRD2)
   Evidence: PMID 10215850, 11259642, 12705894

162. UMP kinase (GTP),nuclear, EC 2.7.4.14
   GTP + UMP <-> UDP + GDP  (nucleus)
   Genes: CMPK1
   Evidence: PMID 10462544, 11912132

163. UMP kinase (mitochondrial, ATP), EC 2.7.4.14, 2.7.4.22, 2.7.4.4
   ATP + UMP <-> ADP + UDP  (mitochondrion)
   Evidence: PMID 17999954

164. UMP kinase, nuclear, EC 2.7.4.14
   ATP + UMP <-> UDP + ADP  (nucleus)
   Genes: CMPK1
   Evidence: PMID 10462544, 11912132

165. Hypoxanthine:oxygen oxidoreductase Purine metabolism EC:1.17.3.2
   H2O + O2 + Hypoxanthine -> Hydrogen peroxide + Xanthine  (cytosol)
   Genes: XDH
   Evidence: PMID 11993848, 1643670, 3010873, 8343533

166. Deoxyadenosine deaminase, EC 3.5.4.4
   H2O + H+ + 2-deoxyadenosine -> Ammonium + Deoxyinosine  (cytosol)
   Genes: ADA
   Evidence: PMID 12381379, 15016824

167. deoxyadenosine kinase, EC 2.7.1.76
   ATP + 2-deoxyadenosine -> ADP + H+ + dAMP(2-)  (cytosol)
   Evidence: PMID 6317685
   Note: Deoxyguanosine can also act as acceptor. Possibly identical with EC 2.7.1.74 deoxycytidine kinase.

168. 5'-nucleotidase (dAMP), EC 3.1.3.5
   H2O + dAMP(2-) -> phosphate + 2-deoxyadenosine  (cytosol)
   Genes: (NT5C2) or (NT5C) or (NT5C1B) or (NT5C1B) or (NT5C1A) or (NT5C3A) or (NT5E)
   Evidence: PMID 8450671
   Note: Wide specificity for 5'-nucleotides Also see EC 3.1.3.31

169. deoxyuridine kinase (ATP:Deoxyuridine), mitochondrial, EC 2.7.1.21
   ATP + Deoxyuridine -> H+ + ADP + dUMP  (mitochondrion)
   Genes: TK2
   Evidence: PMID 12535661, 9342341

170. 5'-nucleotidase (dUMP),mitochondrial, EC 3.1.3.5
   H2O + dUMP -> phosphate + Deoxyuridine  (mitochondrion)
   Genes: NT5M
   Evidence: PMID 10899995
   Note: Wide specificity for 5'-nucleotides Also see EC 3.1.3.31

171. uridylate kinase (dUMP), mitochondrial, EC 2.7.4.13, 2.7.4.4, 2.7.4.9
   ATP + dUMP <-> ADP + dUDP  (mitochondrion)
   Genes: DTYMK
   Evidence: PMID 17999954

172. nucleoside-diphosphate kinase (ATP:dUDP), mitochondrial, EC 2.7.4.6
   ATP + dUDP <-> ADP + dUTP  (mitochondrion)
   Genes: (NME4) or (NME6)
   Evidence: PMID 9099850
   Note: Many nucleoside diphosphates (eight described) can act as acceptors. While many ribo- and deoxyribonucleoside triphosphates can act as donors, only ATP is chosen as a donor to minimize the number of total reactions.

173. dUTP diphosphatase, EC 3.6.1.23
   H2O + dUTP -> H+ + Diphosphate + dUMP  (mitochondrion)
   Genes: (DUT) or (ITPA)
   Evidence: PMID 12799180, 8631816, 9070952

174. 5'-nucleotidase (dTMP), mitochondrial, EC 3.1.3.5
   H2O + dTMP -> phosphate + Thymidine  (mitochondrion)
   Genes: NT5M
   Evidence: PMID 10899995
   Note: Wide specificity for 5'-nucleotides Also see EC 3.1.3.31

175. thymidine kinase (ATP:thymidine), EC 2.7.1.21
   ATP + Thymidine -> H+ + ADP + dTMP  (mitochondrion)
   Genes: TK2
   Evidence: PMID 12535661, 9342341

176. 5'-nucleotidase (dGMP), EC 3.1.3.5
   H2O + dGMP -> phosphate + Deoxyguanosine  (cytosol)
   Genes: (NT5C2) or (NT5C) or (NT5C1B) or (NT5C1B) or (NT5C1A) or (NT5C3A) or (NT5E)
   Evidence: PMID 10899995
   Note: Wide specificity for 5'-nucleotides Also see EC 3.1.3.31

177. ATP:deoxyguanosine 5-phosphotransferase Purine metabolism EC:2.7.1.113
   ATP + Deoxyguanosine -> ADP + H+ + dGMP  (cytosol)
   Genes: DGUOK
   Evidence: PMID 15748706